Eumelanin Biosynthesis (SMP0121124, PW122397)

Organism: Homo sapiens
Category: Metabolite Pathway / Metabolic

Summary
Melanin is the term used for multiple pigments found in many organisms, and specifically our skin, hair and iris tissues. There are three types of melanin, eumelanin, pheomelanin and neuromelanin. Eumelanin is the most common, and can be brown or black. Melanin is produced by melanocytes, and is a polymer made of smaller components, so there are many types with different polymerization patterns and proportions of components. To begin, this pathway takes L-dopachrome from the L-dopa and L-dopachrome biosynthesis pathways and, in the melanosome, it can either spontaneously form 5,6-dihydroxyindole, or can form 5,6-dihydroxyindole-2-carboxylic acid using L-dopachrome tautomerase as the catalyst. Both 5,6-dihydroxyindole and 5,6-dihydroxyindole-2-carboxylic acid use tyrosinase as a catalyst to form indole-5,6-quinone and indole-5,6-quinone-2-carboxylate respectively. Finally, some combination of 5,6-hydroxyindole, indole-5,6-quinone, 5,6-dihydroxyindole-2-carboxylic acid and indole-5,6-quinone-2-carboxylate combine to form melanochrome, an intermediate in the formation of eumelanin, and finally forms eumelanin, the final product of this pathway.

Reactions
1. L-Dopachrome => 5,6-Dihydroxyindole-2-carboxylic acid; enzyme: L-dopachrome tautomerase (DCT); EC 5.3.3.12; in Melanosome Membrane
2. reduced electron acceptor + 5,6-Dihydroxyindole-2-carboxylic acid + Oxygen => Indole-5,6-quinone-2-carboxylate + 2 Water + oxidized electron acceptor; enzyme: Tyrosinase (TYR); in Melanosome Membrane
3. Hydrogen Ion + L-Dopachrome => Carbon dioxide + 5,6-Dihydroxyindole; spontaneous
4. reduced electron acceptor + 5,6-Dihydroxyindole + Oxygen => Indole-5,6-quinone + 2 Water + oxidized electron acceptor; enzyme: Tyrosinase (TYR); in Melanosome Membrane
5. 5,6-Dihydroxyindole-2-carboxylic acid + Indole-5,6-quinone + Indole-5,6-quinone-2-carboxylate + 5,6-Dihydroxyindole => Melanochrome
6. Melanochrome => Eumelanin

Linked pathways
L-dopa and L-dopachrome biosynthesis via L-Dopachrome

Proteins
L-dopachrome tautomerase (DCT, P40126); Tyrosinase (TYR, P14679)

Metabolites
5,6-Dihydroxyindole; 5,6-Dihydroxyindole-2-carboxylic acid; Carbon dioxide; Eumelanin; Hydrogen Ion; Indole-5,6-quinone; Indole-5,6-quinone-2-carboxylate; L-Dopachrome; Melanochrome; Oxygen; Water; oxidized electron acceptor; reduced electron acceptor

References
PMID 9758418, PMID 8027058, PMID 18042623, PMID 7813420, PMID 7855068, PMID 9822646, PMID 4031539, PMID 19374959, PMID 11171088, PMID 11775055, PMID 7787879, PMID 8148378, PMID 8206391, PMID 8306979, PMID 1642278, PMID 1903356, PMID 2823263